Regulated entity: NTSR2
Type: protein
Organism: Homo sapiens
Identifier: O95665
Protein name: Neurotensin receptor type 2

Curated causal relations that act on it:
- NTS (Neurotensin/neuromedin N) down-regulates NTSR2 by binding.
  Evidence (PMID 9851594; Homo sapiens, ovary): Neurotensin binding to recombinant neurotensin nt2 receptor expressed in cho cells does not elicit a biological response as determined by second messenger measurements.